Glycolate metabolism in Pseudomonas putida KT2440
Subsystem of iJN746, a genome-scale metabolic model of Pseudomonas putida KT2440. It holds 4 reactions and 6 genes.

1. Glycolate oxidase (GLYCTO1), EC 1.1.3.15
   Glycolate + O2 → Glyoxylate + Hydrogen peroxide  (cytosol)
   Genes: glcD [PP_3745] and glcE [PP_3746] and glcF [PP_3747]

2. Glyoxalate carboligase (GLXCL), EC 4.1.1.47
   2 Glyoxylate + H+ → 2-Hydroxy-3-oxopropanoate + CO2  (cytosol)
   Genes: gcl [PP_4297]

3. Hydroxypyruvate isomerase (HPYRI), EC 5.3.1.22
   Hydroxypyruvate ⇌ 2-Hydroxy-3-oxopropanoate  (cytosol)
   Genes: hyi [PP_4298]

4. Tartronate semialdehyde reductase (TRSARr), EC 1.1.1.60
   2-Hydroxy-3-oxopropanoate + H+ + NADH ⇌ (R)-Glycerate + NAD+  (cytosol)
   Genes: glxR [PP_4299]

Genes: glcD, glcE, glcF, gcl, hyi, glxR